Proposed mechanism for signaling pathway affecting flavonoid biosynthesis under UV-B radiation
Light-controlled flavonoid biosynthesis in fruits. Laura Zoratti, et al. Front Plant Sci. 2014;5:534. PMC4191440, F4

Proposed mechanism for signaling pathway affecting flavonoid biosynthesis under UV-B radiation. UV-B radiation is strongly absorbed by tryptophan (Trp) amino acid residues in the dimeric form of UVR8 photoreceptor leading to the monomerization of UVR8. Monomeric UVR8 and COP1 form a complex that accumulates in the nucleus of the cells. The UVR8-COP1-SPA complex stabilizes bZIP transcription factor HY5 promoting the activity of different R2R3 MYBs for the transcription of specific flavonoid biosynthesis genes (Favory et al., ; Christie et al., ; Jenkins, ; Li et al., ).

Possible Homo sapiens genes, matched automatically to the figure's text: SFTPA1, TYRP1, MYB, COP1, TNFSF14
